Class: protein

Ligands:
Approved drug: cadonilimab (antibody, binding; pEC50 10.1; human; PMID 36872527)
Approved drug: ipilimumab (antibody, binding, selective; pKd 8.1; human; PMID 33276076)
Approved drug: ipilimumab (antibody, binding, selective; pKd 9.0; human)
Approved drug: tremelimumab (antibody, binding, selective; pKd 8.9; human)
Approved drug: tuvonralimab (antibody, binding, selective; human)
botensilimab (antibody, binding, selective; human)
lorigerlimab (antibody, binding, selective; pEC50 10.9; human; PMID 33377134)
nurulimab (antibody, binding; human)
quavonlimab (antibody, binding, selective; pKd 8.4; human; PMID 33276076)
quavonlimab (antibody, binding, selective; pKd 9.9; human; PMID 33276076)

Target: cytotoxic T-lymphocyte-associated protein 4 (CD152)
Family: CD molecules; Other immune checkpoint proteins
Genes: human CTLA4; mouse Ctla4; rat Ctla4